Kinetic measurements of one enzymatic reaction
Homo sapiens: 1-phosphatidylinositol-5-phosphate 4-kinase (EC 2.7.1.149).
  forward direction; recombinant; pH 7.6, 22 °C; concentration(1-Phosphatidyl-1D-myo-inositol 3-phosphate) 2.5e-07 to 0.0001 M, concentration(ATP) 5e-05 M, Vmax/Km(1-Phosphatidyl-1D-myo-inositol 3-phosphate) 1.667e-05 l g^-1 s^-1, Km(1-Phosphatidyl-1D-myo-inositol 3-phosphate) 2.4e-05 M, Vmax 4e-10 mol s^-1 g^-1
Homo sapiens: 1-phosphatidylinositol-4-phosphate 5-kinase (EC 2.7.1.68).
  forward direction; recombinant; pH 7.6, 22 °C; Vmax 1.333e-09 mol s^-1 g^-1, concentration(ATP) 5e-05 M, Vmax/Km(1-Phosphatidyl-1D-myo-inositol 3-phosphate) 0.0001483 l g^-1 s^-1, concentration(1-Phosphatidyl-1D-myo-inositol 3-phosphate) 2.5e-07 to 0.0001 M, Km(1-Phosphatidyl-1D-myo-inositol 3-phosphate) 9e-06 M

Reaction: ATP + 1-Phosphatidyl-1D-myo-inositol 3-phosphate <-> ADP + 1-Phosphatidyl-1D-myo-inositol 3,4-bisphosphate (SABIO-RK)